Caption: Model for the procoagulant properties of platelet CD36/ERK5 signaling. In dyslipidemic conditions, circulating oxidized lipids present in oxLDL particles are recognized by platelet CD36. This promotes immediate recruitment of Src family kinases and generation of ROS by NADPH oxidase. Activation of MAPK ERK5 signaling by superoxide anion, and hydrogen peroxide promotes the apoptosome formation and caspase activity. The mechanisms of activating ERK5 by ROS are unclear. Caspases activate known scramblases present on the surface of the membrane and thus promote externalization of procoagulant phosphatidylserine. ERK5 also induces a signaling pathway that promotes integrin activation to enhance thrombosis. There is crosstalk between CD36 and GPVI downstream signaling, potentially through Src family kinases, ERK5, or calcium. This crosstalk enhances the externalization of phosphatidylserine through maladaptive apoptosome formation that is not common to the cyclophilin D/mPTP pathway induced by the strong agonists THR and CVX or the physiologic cell death pathway. Assembly of the prothrombinase and tenase complex to the anionic phospholipid enhances fibrin accumulation in vivo to support arterial thrombosis in dyslipidemic conditions.
Paper: Platelet CD36 signaling through ERK5 promotes caspase-dependent procoagulant activity and fibrin deposition in vivo. Moua Yang, et al. Blood Adv. 2018 Nov 13;2(21):2848-2861. PMC6234364, F7
Pathway figure: Procoagulant properties of platelet CD36/ERK5 signaling
